Organism: Pseudomonas aeruginosa PAO1
Location: Cytoplasmic Membrane
General function: amino acid transport

Protein: probable transporter (PA4365); also called yggA